Major pathway of the conversion of propionyl-CoA into succinyl-CoA in human cells
Propionyl-CoA and Adenosylcobalamin Metabolism in C. elegans : Evidence for a Role of Methylmalonyl-CoA Epimerase in Intermediary Metabolism. Randy J. Chandler, et al. Mol Genet Metab. ;89(1-2):64-73. PMC2761207, F1

Major pathway of the conversion of propionyl-CoA into succinyl-CoA in human cells. The biotin-dependent enzyme, propionyl-CoA carboxylase (PCCA, PCCB) converts propionyl-CoA into D-methylmalonyl-CoA which is then racemized into L-methylmalonyl-CoA and isomerized into succinyl-CoA, a Kreb cycle intermediate. The L-methylmalonyl-CoA mutase (MUT) reaction requires adenosylcobalamin. The class and genes associated with methylmalonic acidemia are mut (MUT), cblA (MMAA), cblB (MMAB), cblD variant 2 (unknown gene(s)), cblC (MMAHC), cblF (unknown gene(s)). Question marks indicate unknown genes or poorly defined cellular processes.

Candidate Homo sapiens genes, from OCR of the figure and alias matching: MMAA, MCEE, MMAB, PCCB, PCCA, CBL, MMACHC
